NFE2L2 regulating ER-stress associated genes

Organism: Homo sapiens
Source: Reactome R-HSA-9818035

Subpathway representing ER-stress-associated genes regulated by NFE2L2 (NRF2). Activating transcription factor 4 (ATF4) is a stress-induced transcription factor that is frequently upregulated in cancer cells. ATF4 controls the expression of a wide range of adaptive genes that allow cells to endure periods of stress, such as hypoxia or amino acid limitation. However, under persistent stress conditions, ATF4 promotes the induction of apoptosis (Wortel et al, 2017). ATF4 is also known to regulate serine and glycine biosynthesis in NSCLC (Denicola et al, 2016)
References, PMID: 28797581, 26482881

Parent pathway: Nuclear events mediated by NFE2L2

Steps (the source gives no order; links and order are inferred where one step's product is used by another):

Step 1. AcK-NFE2L2 binds the ATF4 gene
Equation: MAFK + ATF4 gene + p-AcK-NFE2L2:CREBBP, EP300 => NFE2L2:ATF4 gene complex
Compartment: nucleoplasm
Stress induction of ATF4 is significantly regulated transcriptionally through an NFE2L2-dependent mechanism. NFE2L2 binding to ATF4 promoter is confirmed by ChIP assay. (Miyamoto et al, 2011, DeNicola et al, 2015)
Where:
  p-AcK-NFE2L2:CREBBP, EP300 = complex of p-AcK-NFE2L2, CBP/p300
  p-AcK-NFE2L2 = any of p-S,T-18 AcK-NFE2L2, p-S40-18 AcK-NFE2L2
  p-S,T-18 AcK-NFE2L2: with O-phospho-L-serine, O-phospho-L-threonine, N6-acetyl-L-lysine at 438, N6-acetyl-L-lysine at 443, N6-acetyl-L-lysine at 445, N6-acetyl-L-lysine at 462, N6-acetyl-L-lysine at 472, N6-acetyl-L-lysine at 487, N6-acetyl-L-lysine at 506, N6-acetyl-L-lysine at 508, N6-acetyl-L-lysine at 516, N6-acetyl-L-lysine at 518, N6-acetyl-L-lysine at 533, N6-acetyl-L-lysine at 536, N6-acetyl-L-lysine at 538, N6-acetyl-L-lysine at 541, N6-acetyl-L-lysine at 543, N6-acetyl-L-lysine at 548, N6-acetyl-L-lysine at 554, N6-acetyl-L-lysine at 555
  p-S40-18 AcK-NFE2L2: with O-phospho-L-serine at 40, N6-acetyl-L-lysine at 438, N6-acetyl-L-lysine at 443, N6-acetyl-L-lysine at 445, N6-acetyl-L-lysine at 462, N6-acetyl-L-lysine at 472, N6-acetyl-L-lysine at 487, N6-acetyl-L-lysine at 506, N6-acetyl-L-lysine at 508, N6-acetyl-L-lysine at 516, N6-acetyl-L-lysine at 518, N6-acetyl-L-lysine at 533, N6-acetyl-L-lysine at 536, N6-acetyl-L-lysine at 538, N6-acetyl-L-lysine at 541, N6-acetyl-L-lysine at 543, N6-acetyl-L-lysine at 548, N6-acetyl-L-lysine at 554, N6-acetyl-L-lysine at 555
  CBP/p300 = any of CREBBP, EP300
  NFE2L2:ATF4 gene complex = complex of MAFK, ATF4 gene, p-AcK-NFE2L2:CREBBP, EP300
References, PMID: 26482881, 21087962
Follows, from another pathway: CREBBP, EP300 acetylates NFE2L2 (in Nuclear events mediated by NFE2L2)
Next: step 2

Step 2. NFE2L2 dependent ATF4 expression
Equation: ATF4 gene [nucleoplasm] => ATF4 [cytosol]
Activated by: NFE2L2:ATF4 gene complex [nucleoplasm] (active unit: p-AcK-NFE2L2:CREBBP, EP300)
Stress induction of ATF4 is significantly regulated transcriptionally through an NFE2L2-dependent mechanism. This helps in regulating the oxidative stress impact (Miyamoto et al, 2011, DeNicola et al, 2015)
References, PMID: 26482881, 21087962

Members (5): ATF4, CREBBP, EP300, MAFK, NFE2L2